MNXR194943: acetoacetyl-CoA synthase

Reaction: acetoacetyl-CoA (MNXM1103802) + CoA (MNXM727276) = acetyl-CoA (MNXM1104266) + malonyl-CoA (MNXM1106093)
Not balanced or not checked.
Compounds:
- acetoacetyl-CoA (MNXM1103802; chebi:57286), C25H36N7O18P3S, charge -4, SMILES CC(=O)CC(=O)SCCNC(=O)CCNC(=O)[C@H](O)C(C)(C)COP(=O)([O-])OP(=O)([O-])OC[C@H]1O[C@@H](N2C=NC3=C2N=CN=C3N)[C@H](O)[C@@H]1OP(=O)([O-])[O-]
- CoA (MNXM727276; chebi:57287), C21H32N7O16P3S, charge -4, SMILES CC(C)(COP(=O)([O-])OP(=O)([O-])OC[C@H]1O[C@@H](N2C=NC3=C2N=CN=C3N)[C@H](O)[C@@H]1OP(=O)([O-])[O-])[C@@H](O)C(=O)NCCC(=O)NCCS
- acetyl-CoA (MNXM1104266; chebi:57288), C23H34N7O17P3S, charge -4, SMILES CC(=O)SCCNC(=O)CCNC(=O)[C@H](O)C(C)(C)COP(=O)([O-])OP(=O)([O-])OC[C@H]1O[C@@H](N2C=NC3=C2N=CN=C3N)[C@H](O)[C@@H]1OP(=O)([O-])[O-]
- malonyl-CoA (MNXM1106093; chebi:57384), C24H33N7O19P3S, charge -5, SMILES CC(C)(COP(=O)([O-])OP(=O)([O-])OC[C@H]1O[C@@H](N2C=NC3=C2N=CN=C3N)[C@H](O)[C@@H]1OP(=O)([O-])[O-])[C@@H](O)C(=O)NCCC(=O)NCCSC(=O)CC(=O)[O-]
EC numbers: 2.3.1.194 (acetoacetyl-CoA synthase)

The same reaction in each source database:
- SABIO-RK 15506: Acetyl-CoA + Malonyl-CoA = Coenzyme A + Acetoacetyl-CoA
